L-glutamine(out) = L-glutamine(in)
Rhea reaction RHEA:73419

Left side:
- L-glutamine [L-glutamine zwitterion] (outside): CHEBI:58359; formula C5H10N2O3, charge 0; SMILES NC(=O)CC[C@H]([NH3+])C(=O)[O-]
Right side:
- L-glutamine [L-glutamine zwitterion] (inside): CHEBI:58359; formula C5H10N2O3, charge 0; SMILES NC(=O)CC[C@H]([NH3+])C(=O)[O-]
Reaction SMILES (left to right): NC(=O)CC[C@H]([NH3+])C(=O)[O-]>>NC(=O)CC[C@H]([NH3+])C(=O)[O-]
Status: approved, transport across a membrane, chemically balanced.
Cross-references: Reactome R-HSA-212614.3; Reactome R-HSA-212651.4; Reactome R-HSA-352191.4; MetaCyc TRANS-RXN-233

Enzymes curated in Swiss-Prot (24 proteins, 11 organisms):
- Arabidopsis thaliana (Mouse-ear cress): CAT1, Cationic amino acid transporter 1 (Q84MA5; physiological direction left-to-right; curator inference; PMID:8618839); CAT2, Cationic amino acid transporter 2, vacuolar (Q9ASS7; physiological direction left-to-right; curator inference; PMID:24709150); CAT8, Cationic amino acid transporter 8, vacuolar (Q9SHH0; physiological direction left-to-right; experimental; PMID:20111724)
- Homo sapiens (Human): SLC38A8, Solute carrier family 38 member 8 (A6NNN8; by similarity); SLC38A6, Solute carrier family 38 member 6 (Q8IZM9; by similarity); SLC38A9, Neutral amino acid transporter 9 (Q8NBW4; experimental; PMID:25561175, PMID:31295473); BEST2, Bestrophin-2a (Q8NFU1; experimental; PMID:36289327); SLCO5A1, Solute carrier organic anion transporter family member 5A1 (Q9H2Y9; experimental; PMID:42231149); SLC38A10, Solute carrier family 38 member 10 (Q9HBR0; physiological direction left-to-right and right-to-left; by similarity)
- Mus musculus (Mouse): Slc38a6, Solute carrier family 38 member 6 (G3UVW3; experimental; PMID:33503881); Slc38a8, Solute carrier family 38 member 8 (Q5HZH7; experimental; PMID:25451601); Slc38a10, Solute carrier family 38 member 10 (Q5I012; physiological direction left-to-right and right-to-left; experimental; PMID:28593130, PMID:35450293); Slc38a9, Neutral amino acid transporter 9 (Q8BGD6; by similarity); Best2, Bestrophin-2 (Q8BGM5; by similarity)
- Bos taurus (Bovine): BEST2, Bestrophin-2 (E1BF86; by similarity)
- Campylobacter jejuni subsp. jejuni serotype O:2 (strain ATCC 700819 / NCTC 11168): gutA, Glutamine transporter GutA (Q0P9Z5; physiological direction left-to-right; curator inference; PMID:41525132)
- Danio rerio (Zebrafish) (Brachydanio rerio): slc38a9, Neutral amino acid transporter 9 (Q08BA4; by similarity)
- Pongo abelii (Sumatran orangutan) (Pongo pygmaeus abelii): SLC38A10, Solute carrier family 38 member 10 (Q5RC98; physiological direction left-to-right and right-to-left; by similarity)
- Rattus norvegicus (Rat): Slc38a10, Solute carrier family 38 member 10 (E9PT23; physiological direction left-to-right and right-to-left; by similarity); Slc38a9, Neutral amino acid transporter 9 (Q3B8Q3; by similarity); Slc38a6, Solute carrier family 38 member 6 (Q6WWW3; by similarity)
- Staphylococcus aureus (strain USA300): alsT, Glutamine transporter AlsT (A0A0H2XIN9; physiological direction left-to-right; curator inference; PMID:31997474)
- Xenopus laevis (African clawed frog): slc38a9, Neutral amino acid transporter 9 (Q6DFK0; by similarity)
- Xenopus tropicalis (Western clawed frog) (Silurana tropicalis): slc38a9, Neutral amino acid transporter 9 (Q5M7S0; by similarity)

Literature: PMID:25561175, PMID:31295473
